Regulon: Rex regulon
Species: Clostridiales bacterium 1_7_47_FAA
Database: RegPrecise 3
Biological process: Energy metabolism
Effector: NADH
Regulator family: Rex
Regulator locus tag: Cbac1_010100026274
Regulog: Rex - Clostridia-3
Regulator type: Transcription factor
Regulation mode: repressor
Size: 17 genes in 14 operons
Method: comparative genomics reconstruction; positions are relative to the first gene's start codon

Regulated operons:
- stpK. Site: ACGTTAAAAATTTATCAA at -119 (score 5.2). Genes: stpK (Cbac1_010100013906): Mn2+-dependent serine/threonine protein kinase.
- adhE. Sites: TTGACATATTTTTAACGA at -92 (score 4.9); TTGTTAATTAATTATCAA at -50 (score 5.6). Genes: adhE (Cbac1_010100020622): Alcohol dehydrogenase (EC 1.1.1.1), Fe-dependent; Acetaldehyde dehydrogenase (EC 1.2.1.10).
- rex. Site: TTGACATTTTTTTGACAC at -77 (score 4.3). Genes: rex (Cbac1_010100026274): Redox-sensitive transcriptional regulator (AT-rich DNA-binding protein).
- nadO. Site: TTGTTAATTAGTTAACAA at -67 (score 5.3). Genes: nadO (Cbac1_010100004252): NADH oxidase.
- asrA-asrB-asrC. Sites: ATGATAAATTTTTATTAT at -134 (score 4.6); TTGTTATAATAATAACAT at -76 (score 5.4). Genes: asrA (Cbac1_010100025357): anaerobic sulfite reductase, A subunit; asrB (Cbac1_010100025362): anaerobic sulfite reductase subunit B; asrC (Cbac1_010100025367): anaerobic sulfite reductase subunit C.
- COG1959. Site: TTGTTATATCTTTAACAA at -34 (score 5.3). Genes: COG1959 (Cbac1_010100004767): Predicted transcriptional regulator, Rrf2 family.
- pgpB-COG491. Site: TTGTGAAAATATTAACAT at -86 (score 5.3). Genes: pgpB (Cbac1_010100019049): putative phosphatidylglycerophosphatase B; COG491 (Cbac1_010100019054): Zn-dependent hydrolase.
- pncB. Site: TTGTTATATTTTTAACAT at -140 (score 5.6). Genes: pncB (Cbac1_010100002579): Nicotinate phosphoribosyltransferase (EC 2.4.2.11).
- phf1. Site: TTGATATAAAATTAACAA at -106 (score 5.5). Genes: phf1 (Cbac1_010100009193): [Fe] hydrogenase (EC 1.12.7.2).
- fba. Site: TAGTTAATAAAATAACAA at -39 (score 5.2). Genes: fba (Cbac1_010100011950): Fructose-bisphosphate aldolase class II (EC 4.1.2.13).
- pckA. Site: TTGACTTTTAATTAACAA at -69 (score 4.6). Genes: pckA (Cbac1_010100026864): Phosphoenolpyruvate carboxykinase [ATP] (EC 4.1.1.49).
- ladH. Site: TTGTTATAATATTAACAA at -81 (score 5.7). Genes: ladH (Cbac1_010100016333): Lactaldehyde reductase (EC 1.1.1.77).
- gap. Site: TTGATTATTATTTAACAA at -54 (score 5.2). Genes: gap (Cbac1_010100019254): NAD-dependent glyceraldehyde-3-phosphate dehydrogenase (EC 1.2.1.12).
- bdh. Site: TTGTTAAAGAAATAACAA at -54 (score 5.2). Genes: bdh (Cbac1_010100015703): Butanol dehydrogenase; Butyraldehyde dehydrogenase.
